SBML model, repository sybila/biodivine-boolean-models: source.multivalued (part 2 of 3)

This logical model for the core cell cycle engine of the budding yeast is based on the differential published by Chen et al (2004). This model is based on the antagonism between mitotic cyclins (Clb2 and Clb5) and G1 stabilizers (Cdh1 and the CKI). When mass increases above a certain threshold, G1 cyclins accumulate high enough to inhibit the G1 stabilizers, and thus indirectly activate the mitotic cyclins, thereby promoting entry into the S phase and mitosis. Clb2 triggers exit from mitosis and its own destruction, by activating Cdc20, and indirectly activates the G1 stabilizers through the release of the phosphatase Cdc14. In addition, the model integrates a checkpoint mechanism that monitors DNA replication and spindle formation.
Using well deﬁned logical rules for the updating of each considered regulatory node, the simulation of this model qualitatively recapitulates the wild-type sequence of events the cell has to go through to be considered viable. Over a hundred of different mutants (gene knock-outs, partial loss-of-functions, temperature-sensitive mutations, over- or ectopic expressions) or perturbations (e.g. culture in galactose- or glucose-rich medium) have been analysed experimentally and reported in the literature.
Over 130 of these mutants have been successfully accounted for by Chen et al.'s model. In the present article, we set out to reproduce these results with our logical version of the model. Consistency of the mutant phenotypes is evaluated qualitatively in term of viability (cf infra), or arrest in a particular phase of the cell cycle. Dynamical analysis of most of the individual or multiple leads to results consistent with reported phenotypes, as well as with the results published by Chen et al..
Cell viability rule in terms of sequence of events: firing of the origins of replication (ORI goes up), spindle alignment (SPN goes up), separase activation (or inhibition of the securin, Pds1 goes down), division (MITOSIS goes up to level 2) after the formation of a bud (BUD must have reached value 1, although it goes down afterwards before cell division), and origin relicensing (ORI goes down).
Cell cycle phases: G0/G1: low Clb5 and Clb2 activity (either =0 or sequestered by Sic1 / Cdc6) S/G2: high Clb5 activity (i.e. not sequestered by the CKI), low Clb2. M: high Clb2 activity prophase / metaphase: low Esp1 activity (high Pds1) anaphase / telophase: high Esp1 activity (low Pds1)

ic1 = 0 and Cdc6 = 1 and Clb5 <= 1 and Clb2 >= 2 and Net1 = 1 and Cdc14 >= 2 or Cln3 = 1 and Bck2 >= 1 and Cln2 = 0 and Swi5 = 0 and Sic1 = 0 and Cdc6 = 1 and Clb5 >= 2 and Net1 <= 1 and Cdc14 = 3 or Cln3 = 1 and Bck2 >= 1 and Cln2 = 0 and Swi5 = 0 and Sic1 = 1 and Clb5 <= 1 and Clb2 <= 1 or Cln3 = 1 and Bck2 >= 1 and Cln2 = 0 and Swi5 = 0 and Sic1 = 1 and Clb5 <= 1 and Clb2 >= 2 and Net1 = 0 and Cdc14 >= 1 or Cln3 = 1 and Bck2 >= 1 and Cln2 = 0 and Swi5 = 0 and Sic1 = 1 and Clb5 <= 1 and Clb2 >= 2 and Net1 = 1 and Cdc14 >= 2 or Cln3 = 1 and Bck2 >= 1 and Cln2 = 0 and Swi5 = 0 and Sic1 = 1 and Clb5 >= 2 and Net1 = 0 and Cdc14 >= 1 or Cln3 = 1 and Bck2 >= 1 and Cln2 = 0 and Swi5 = 0 and Sic1 = 1 and Clb5 >= 2 and Net1 = 1 and Cdc14 >= 2 or Cln3 = 1 and Bck2 >= 1 and Cln2 = 0 and Swi5 = 1 and Sic1 = 0 and Cdc6 = 0 and Clb5 <= 1 and Clb2 <= 1 or Cln3 = 1 and Bck2 >= 1 and Cln2 = 0 and Swi5 = 1 and Sic1 = 0 and Cdc6 = 0 and Clb5 <= 1 and Clb2 = 2 and Net1 = 0 and Cdc14 >= 1 or Cln3 = 1 and Bck2 >= 1 and Cln2 = 0 and Swi5 = 1 and Sic1 = 0 and Cdc6 = 0 and Clb5 <= 1 and Clb2 = 2 and Net1 = 1 and Cdc14 >= 2 or Cln3 = 1 and Bck2 >= 1 and Cln2 = 0 and Swi5 = 1 and Sic1 = 0 and Cdc6 = 0 and Clb5 <= 1 and Clb2 = 3 and Net1 <= 1 and Cdc14 = 3 or Cln3 = 1 and Bck2 >= 1 and Cln2 = 0 and Swi5 = 1 and Sic1 = 0 and Cdc6 = 0 and Clb5 >= 2 and Clb2 <= 2 and Net1 = 0 and Cdc14 >= 1 or Cln3 = 1 and Bck2 >= 1 and Cln2 = 0 and Swi5 = 1 and Sic1 = 0 and Cdc6 = 0 and Clb5 >= 2 and Clb2 <= 2 and Net1 = 1 and Cdc14 >= 2 or Cln3 = 1 and Bck2 >= 1 and Cln2 = 0 and Swi5 = 1 and Sic1 = 0 and Cdc6 = 0 and Clb5 >= 2 and Clb2 = 3 and Net1 <= 1 and Cdc14 = 3 or Cln3 = 1 and Bck2 >= 1 and Cln2 = 0 and Swi5 = 1 and Sic1 = 0 and Cdc6 = 1 and Clb5 <= 1 or Cln3 = 1 and Bck2 >= 1 and Cln2 = 0 and Swi5 = 1 and Sic1 = 0 and Cdc6 = 1 and Clb5 >= 2 and Net1 = 0 and Cdc14 >= 1 or Cln3 = 1 and Bck2 >= 1 and Cln2 = 0 and Swi5 = 1 and Sic1 = 0 and Cdc6 = 1 and Clb5 >= 2 and Net1 = 1 and Cdc14 >= 2 or Cln3 = 1 and Bck2 >= 1 and Cln2 = 0 and Swi5 = 1 and Sic1 = 1 and Clb5 <= 2 or Cln3 = 1 and Bck2 >= 1 and Cln2 = 0 and Swi5 = 1 and Sic1 = 1 and Clb5 = 3 and Clb2 <= 2 or Cln3 = 1 and Bck2 >= 1 and Cln2 = 0 and Swi5 = 1 and Sic1 = 1 and Clb5 = 3 and Clb2 = 3 and Net1 = 0 and Cdc14 >= 1 or Cln3 = 1 and Bck2 >= 1 and Cln2 = 0 and Swi5 = 1 and Sic1 = 1 and Clb5 = 3 and Clb2 = 3 and Net1 = 1 and Cdc14 >= 2 or Cln3 = 1 and Bck2 >= 1 and Cln2 = 1 and Swi5 = 0 and Clb5 <= 1 and Net1 <= 1 and Cdc14 = 3 or Cln3 = 1 and Bck2 >= 1 and Cln2 = 1 and Swi5 = 0 and Clb5 >= 2 and Clb2 <= 1 and Net1 <= 1 and Cdc14 = 3 or Cln3 = 1 and Bck2 >= 1 and Cln2 = 1 and Swi5 = 1 and Sic1 = 0 and Cdc6 = 0 and Clb5 <= 1 and Clb2 <= 1 or Cln3 = 1 and Bck2 >= 1 and Cln2 = 1 and Swi5 = 1 and Sic1 = 0 and Cdc6 = 0 and Clb5 <= 1 and Clb2 = 2 and Net1 = 0 and Cdc14 >= 1 or Cln3 = 1 and Bck2 >= 1 and Cln2 = 1 and Swi5 = 1 and Sic1 = 0 and Cdc6 = 0 and Clb5 <= 1 and Clb2 = 2 and Net1 = 1 and Cdc14 >= 2 or Cln3 = 1 and Bck2 >= 1 and Cln2 = 1 and Swi5 = 1 and Sic1 = 0 and Cdc6 = 0 and Clb5 <= 1 and Clb2 = 3 and Net1 <= 1 and Cdc14 = 3 or Cln3 = 1 and Bck2 >= 1 and Cln2 = 1 and Swi5 = 1 and Sic1 = 0 and Cdc6 = 0 and Clb5 >= 2 and Clb2 <= 1 and Net1 = 0 and Cdc14 >= 1 or Cln3 = 1 and Bck2 >= 1 and Cln2 = 1 and Swi5 = 1 and Sic1 = 0 and Cdc6 = 0 and Clb5 >= 2 and Clb2 <= 1 and Net1 = 1 and Cdc14 >= 2 or Cln3 = 1 and Bck2 >= 1 and Cln2 = 1 and Swi5 = 1 and Sic1 = 0 and Cdc6 = 1 and Clb5 <= 1 and Clb2 <= 2 or Cln3 = 1 and Bck2 >= 1 and Cln2 = 1 and Swi5 = 1 and Sic1 = 0 and Cdc6 = 1 and Clb5 <= 1 and Clb2 = 3 and Net1 = 0 and Cdc14 >= 1 or Cln3 = 1 and Bck2 >= 1 and Cln2 = 1 and Swi5 = 1 and Sic1 = 0 and Cdc6 = 1 and Clb5 <= 1 and Clb2 = 3 and Net1 = 1 and Cdc14 >= 2 or Cln3 = 1 and Bck2 >= 1 and Cln2 = 1 and Swi5 = 1 and Sic1 = 0 and Cdc6 = 1 and Clb5 >= 2 and Net1 = 0 and Cdc14 >= 1 or Cln3 = 1 and Bck2 >= 1 and Cln2 = 1 and Swi5 = 1 and Sic1 = 0 and Cdc6 = 1 and Clb5 >= 2 and Net1 = 1 and Cdc14 >= 2 or Cln3 = 1 and Bck2 >= 1 and Cln2 = 1 and Swi5 = 1 and Sic1 = 1 and Clb5 <= 1 and Clb2 <= 2 or Cln3 = 1 and Bck2 >= 1 and Cln2 = 1 and Swi5 = 1 and Sic1 = 1 and Clb5 <= 1 and Clb2 = 3 and Net1 = 0 and Cdc14 >= 1 or Cln3 = 1 and Bck2 >= 1 and Cln2 = 1 and Swi5 = 1 and Sic1 = 1 and Clb5 <= 1 and Clb2 = 3 and Net1 = 1 and Cdc14 >= 2 or Cln3 = 1 and Bck2 >= 1 and Cln2 = 1 and Swi5 = 1 and Sic1 = 1 and Clb5 = 2 and Clb2 <= 1 or Cln3 = 1 and Bck2 >= 1 and Cln2 = 1 and Swi5 = 1 and Sic1 = 1 and Clb5 = 2 and Clb2 >= 2 and Net1 = 0 and Cdc14 >= 1 or Cln3 = 1 and Bck2 >= 1 and Cln2 = 1 and Swi5 = 1 and Sic1 = 1 and Clb5 = 2 and Clb2 >= 2 and Net1 = 1 and Cdc14 >= 2 or Cln3 = 1 and Bck2 >= 1 and Cln2 = 1 and Swi5 = 1 and Sic1 = 1 and Clb5 = 3 and Net1 = 0 and Cdc14 >= 1 or Cln3 = 1 and Bck2 >= 1 and Cln2 = 1 and Swi5 = 1 and Sic1 = 1 and Clb5 = 3 and Net1 = 1 and Cdc14 >= 2; otherwise 0
   inputs: Cln3 (inhibits), Bck2 (inhibits), Cln2 (inhibits), Swi5 (activates), Sic1 (activates), Cdc6 (activates), Clb5 (inhibits), Clb2 (inhibits), Net1 (inhibits), Cdc14 (activates)
- Cdc6: level 1 if Cln3 = 0 and Bck2 = 0 and Cln2 = 0 and Swi5 = 0 and Sic1 = 0 and Cdc6 = 0 and Clb5 <= 1 and Clb2 <= 1 or Cln3 = 0 and Bck2 = 0 and Cln2 = 0 and Swi5 = 0 and Sic1 = 0 and Cdc6 = 0 and Clb5 <= 1 and Clb2 >= 2 and Net1 <= 1 and Cdc14 = 3 or Cln3 = 0 and Bck2 = 0 and Cln2 = 0 and Swi5 = 0 and Sic1 = 0 and Cdc6 = 0 and Clb5 >= 2 and Net1 <= 1 and Cdc14 = 3 or Cln3 = 0 and Bck2 = 0 and Cln2 = 0 and Swi5 = 0 and Sic1 = 0 and Cdc6 = 1 and Clb5 <= 1 or Cln3 = 0 and Bck2 = 0 and Cln2 = 0 and Swi5 = 0 and Sic1 = 0 and Cdc6 = 1 and Clb5 >= 2 and Net1 <= 1 and Cdc14 = 3 or Cln3 = 0 and Bck2 = 0 and Cln2 = 0 and Swi5 = 0 and Sic1 = 1 and Clb5 <= 1 or Cln3 = 0 and Bck2 = 0 and Cln2 = 0 and Swi5 = 0 and Sic1 = 1 and Clb5 >= 2 and Clb2 <= 1 or Cln3 = 0 and Bck2 = 0 and Cln2 = 0 and Swi5 = 0 and Sic1 = 1 and Clb5 >= 2 and Clb2 >= 2 and Net1 = 0 and Cdc14 >= 1 or Cln3 = 0 and Bck2 = 0 and Cln2 = 0 and Swi5 = 0 and Sic1 = 1 and Clb5 >= 2 and Clb2 >= 2 and Net1 = 1 and Cdc14 >= 2 or Cln3 = 0 and Bck2 = 0 and Cln2 = 0 and Swi5 = 1 and Sic1 = 0 and Cdc6 = 0 and Clb5 <= 1 and Clb2 <= 2 or Cln3 = 0 and Bck2 = 0 and Cln2 = 0 and Swi5 = 1 and Sic1 = 0 and Cdc6 = 0 and Clb5 <= 1 and Clb2 = 3 and Net1 = 0 and Cdc14 >= 1 or Cln3 = 0 and Bck2 = 0 and Cln2 = 0 and Swi5 = 1 and Sic1 = 0 and Cdc6 = 0 and Clb5 <= 1 and Clb2 = 3 and Net1 = 1 and Cdc14 >= 2 or Cln3 = 0 and Bck2 = 0 and Cln2 = 0 and Swi5 = 1 and Sic1 = 0 and Cdc6 = 0 and Clb5 >= 2 and Clb2 <= 2 or Cln3 = 0 and Bck2 = 0 and Cln2 = 0 and Swi5 = 1 and Sic1 = 0 and Cdc6 = 0 and Clb5 >= 2 and Clb2 = 3 and Net1 <= 1 and Cdc14 = 3 or Cln3 = 0 and Bck2 = 0 and Cln2 = 0 and Swi5 = 1 and Sic1 = 0 and Cdc6 = 1 and Clb5 <= 2 or Cln3 = 0 and Bck2 = 0 and Cln2 = 0 and Swi5 = 1 and Sic1 = 0 and Cdc6 = 1 and Clb5 = 3 and Clb2 <= 2 or Cln3 = 0 and Bck2 = 0 and Cln2 = 0 and Swi5 = 1 and Sic1 = 0 and Cdc6 = 1 and Clb5 = 3 and Clb2 = 3 and Net1 = 0 and Cdc14 >= 1 or Cln3 = 0 and Bck2 = 0 and Cln2 = 0 and Swi5 = 1 and Sic1 = 0 and Cdc6 = 1 and Clb5 = 3 and Clb2 = 3 and Net1 = 1 and Cdc14 >= 2 or Cln3 = 0 and Bck2 = 0 and Cln2 = 0 and Swi5 = 1 and Sic1 = 1 and Clb5 <= 2 or Cln3 = 0 and Bck2 = 0 and Cln2 = 0 and Swi5 = 1 and Sic1 = 1 and Clb5 = 3 and Clb2 <= 2 or Cln3 = 0 and Bck2 = 0 and Cln2 = 0 and Swi5 = 1 and Sic1 = 1 and Clb5 = 3 and Clb2 = 3 and Net1 = 0 and Cdc14 >= 1 or Cln3 = 0 and Bck2 = 0 and Cln2 = 0 and Swi5 = 1 and Sic1 = 1 and Clb5 = 3 and Clb2 = 3 and Net1 = 1 and Cdc14 >= 2 or Cln3 = 0 and Bck2 = 0 and Cln2 = 1 and Swi5 = 0 and Net1 <= 1 and Cdc14 = 3 or Cln3 = 0 and Bck2 = 0 and Cln2 = 1 and Swi5 = 1 and Sic1 = 0 and Cdc6 = 0 and Clb2 <= 2 or Cln3 = 0 and Bck2 = 0 and Cln2 = 1 and Swi5 = 1 and Sic1 = 0 and Cdc6 = 0 and Clb2 = 3 and Net1 <= 1 and Cdc14 = 3 or Cln3 = 0 and Bck2 = 0 and Cln2 = 1 and Swi5 = 1 and Sic1 = 0 and Cdc6 = 1 and Clb5 <= 2 or Cln3 = 0 and Bck2 = 0 and Cln2 = 1 and Swi5 = 1 and Sic1 = 0 and Cdc6 = 1 and Clb5 = 3 and Clb2 <= 2 or Cln3 = 0 and Bck2 = 0 and Cln2 = 1 and Swi5 = 1 and Sic1 = 0 and Cdc6 = 1 and Clb5 = 3 and Clb2 = 3 and Net1 = 0 and Cdc14 >= 1 or Cln3 = 0 and Bck2 = 0 and Cln2 = 1 and Swi5 = 1 and Sic1 = 0 and Cdc6 = 1 and Clb5 = 3 and Clb2 = 3 and Net1 = 1 and Cdc14 >= 2 or Cln3 = 0 and Bck2 = 0 and Cln2 = 1 and Swi5 = 1 and Sic1 = 1 and Clb5 <= 2 or Cln3 = 0 and Bck2 = 0 and Cln2 = 1 and Swi5 = 1 and Sic1 = 1 and Clb5 = 3 and Clb2 <= 2 or Cln3 = 0 and Bck2 = 0 and Cln2 = 1 and Swi5 = 1 and Sic1 = 1 and Clb5 = 3 and Clb2 = 3 and Net1 = 0 and Cdc14 >= 1 or Cln3 = 0 and Bck2 = 0 and Cln2 = 1 and Swi5 = 1 and Sic1 = 1 and Clb5 = 3 and Clb2 = 3 and Net1 = 1 and Cdc14 >= 2 or Cln3 = 0 and Bck2 = 1 and Cln2 = 0 and Swi5 = 0 and Sic1 = 0 and Cdc6 = 0 and Clb5 <= 1 and Clb2 <= 1 or Cln3 = 0 and Bck2 = 1 and Cln2 = 0 and Swi5 = 0 and Sic1 = 0 and Cdc6 = 0 and Clb5 <= 1 and Clb2 >= 2 and Net1 <= 1 and Cdc14 = 3 or Cln3 = 0 and Bck2 = 1 and Cln2 = 0 and Swi5 = 0 and Sic1 = 0 and Cdc6 = 0 and Clb5 >= 2 and Net1 <= 1 and Cdc14 = 3 or Cln3 = 0 and Bck2 = 1 and Cln2 = 0 and Swi5 = 0 and Sic1 = 0 and Cdc6 = 1 and Clb5 <= 1 or Cln3 = 0 and Bck2 = 1 and Cln2 = 0 and Swi5 = 0 and Sic1 = 0 and Cdc6 = 1 and Clb5 >= 2 and Net1 <= 1 and Cdc14 = 3 or Cln3 = 0 and Bck2 = 1 and Cln2 = 0 and Swi5 = 0 and Sic1 = 1 and Clb5 <= 1 or Cln3 = 0 and Bck2 = 1 and Cln2 = 0 and Swi5 = 0 and Sic1 = 1 and Clb5 = 2 and Clb2 <= 1 or Cln3 = 0 and Bck2 = 1 and Cln2 = 0 and Swi5 = 0 and Sic1 = 1 and Clb5 = 2 and Clb2 >= 2 and Net1 = 0 and Cdc14 >= 1 or Cln3 = 0 and Bck2 = 1 and Cln2 = 0 and Swi5 = 0 and Sic1 = 1 and Clb5 = 2 and Clb2 >= 2 and Net1 = 1 and Cdc14 >= 2 or Cln3 = 0 and Bck2 = 1 and Cln2 = 0 and Swi5 = 0 and Sic1 = 1 and Clb5 = 3 and Net1 = 0 and Cdc14 >= 1 or Cln3 = 0 and Bck2 = 1 and Cln2 = 0 and Swi5 = 0 and Sic1 = 1 and Clb5 = 3 and Net1 = 1 and Cdc14 >= 2 or Cln3 = 0 and Bck2 = 1 and Cln2 = 0 and Swi5 = 1 and Sic1 = 0 and Cdc6 = 0 and Clb5 <= 1 and Clb2 <= 2 or Cln3 = 0 and Bck2 = 1 and Cln2 = 0 and Swi5 = 1 and Sic1 = 0 and Cdc6 = 0 and Clb5 <= 1 and Clb2 = 3 and Net1 = 0 and Cdc14 >= 1 or Cln3 = 0 and Bck2 = 1 and Cln2 = 0 and Swi5 = 1 and Sic1 = 0 and Cdc6 = 0 and Clb5 <= 1 and Clb2 = 3 and Net1 = 1 and Cdc14 >= 2 or Cln3 = 0 and Bck2 = 1 and Cln2 = 0 and Swi5 = 1 and Sic1 = 0 and Cdc6 = 0 and Clb5 >= 2 and Clb2 <= 2 or Cln3 = 0 and Bck2 = 1 and Cln2 = 0 and Swi5 = 1 and Sic1 = 0 and Cdc6 = 0 and Clb5 >= 2 and Clb2 = 3 and Net1 <= 1 and Cdc14 = 3 or Cln3 = 0 and Bck2 = 1 and Cln2 = 0 and Swi5 = 1 and Sic1 = 0 and Cdc6 = 1 and Clb5 <= 2 or Cln3 = 0 and Bck2 = 1 and Cln2 = 0 and Swi5 = 1 and Sic1 = 0 and Cdc6 = 1 and Clb5 = 3 and Clb2 <= 2 or Cln3 = 0 and Bck2 = 1 and Cln2 = 0 and Swi5 = 1 and Sic1 = 0 and Cdc6 = 1 and Clb5 = 3 and Clb2 = 3 and Net1 = 0 and Cdc14 >= 1 or Cln3 = 0 and Bck2 = 1 and Cln2 = 0 and Swi5 = 1 and Sic1 = 0 and Cdc6 = 1 and Clb5 = 3 and Clb2 = 3 and Net1 = 1 and Cdc14 >= 2 or Cln3 = 0 and Bck2 = 1 and Cln2 = 0 and Swi5 = 1 and Sic1 = 1 and Clb5 <= 2 or Cln3 = 0 and Bck2 = 1 and Cln2 = 0 and Swi5 = 1 and Sic1 = 1 and Clb5 = 3 and Clb2 <= 2 or Cln3 = 0 and Bck2 = 1 and Cln2 = 0 and Swi5 = 1 and Sic1 = 1 and Clb5 = 3 and Clb2 = 3 and Net1 = 0 and Cdc14 >= 1 or Cln3 = 0 and Bck2 = 1 and Cln2 = 0 and Swi5 = 1 and Sic1 = 1 and Clb5 = 3 and Clb2 = 3 and Net1 = 1 and Cdc14 >= 2 or Cln3 = 0 and Bck2 = 1 and Cln2 = 1 and Swi5 = 0 and Net1 <= 1 and Cdc14 = 3 or Cln3 = 0 and Bck2 = 1 and Cln2 = 1 and Swi5 = 1 and Sic1 = 0 and Cdc6 = 0 and Clb5 <= 1 and Clb2 <= 1 or Cln3 = 0 and Bck2 = 1 and Cln2 = 1 and Swi5 = 1 and Sic1 = 0 and Cdc6 = 0 and Clb5 <= 1 and Clb2 = 2 and Net1 = 0 and Cdc14 >= 1 or Cln3 = 0 and Bck2 = 1 and Cln2 = 1 and Swi5 = 1 and Sic1 = 0 and Cdc6 = 0 and Clb5 <= 1 and Clb2 = 2 and Net1 = 1 and Cdc14 >= 2 or Cln3 = 0 and Bck2 = 1 and Cln2 = 1 and Swi5 = 1 and Sic1 = 0 and Cdc6 = 0 and Clb5 <= 1 and Clb2 = 3 and Net1 <= 1 and Cdc14 = 3 or Cln3 = 0 and Bck2 = 1 and Cln2 = 1 and Swi5 = 1 and Sic1 = 0 and Cdc6 = 0 and Clb5 >= 2 and Clb2 <= 2 and Net1 = 0 and Cdc14 >= 1 or Cln3 = 0 and Bck2 = 1 and Cln2 = 1 and Swi5 = 1 and Sic1 = 0 and Cdc6 = 0 and Clb5 >= 2 and Clb2 <= 2 and Net1 = 1 and Cdc14 >= 2 or Cln3 = 0 and Bck2 = 1 and Cln2 = 1 and Swi5 = 1 and Sic1 = 0 and Cdc6 = 0 and Clb5 >= 2 and Clb2 = 3 and Net1 <= 1 and Cdc14 = 3 or Cln3 = 0 and Bck2 = 1 and Cln2 = 1 and Swi5 = 1 and Sic1 = 0 and Cdc6 = 1 and Clb5 <= 1 and Clb2 <= 2 or Cln3 = 0 and Bck2 = 1 and Cln2 = 1 and Swi5 = 1 and Sic1 = 0 and Cdc6 = 1 and Clb5 <= 1 and Clb2 = 3 and Net1 = 0 and Cdc14 >= 1 or Cln3 = 0 and Bck2 = 1 and Cln2 = 1 and Swi5 = 1 and Sic1 = 0 and Cdc6 = 1 and Clb5 <= 1 and Clb2 = 3 and Net1 = 1 and Cdc14 >= 2 or Cln3 = 0 and Bck2 = 1 and Cln2 = 1 and Swi5 = 1 and Sic1 = 0 and Cdc6 = 1 and Clb5 >= 2 and Net1 = 0 and Cdc14 >= 1 or Cln3 = 0 and Bck2 = 1 and Cln2 = 1 and Swi5 = 1 and Sic1 = 0 and Cdc6 = 1 and Clb5 >= 2 and Net1 = 1 and Cdc14 >= 2 or Cln3 = 0 and Bck2 = 1 and Cln2 = 1 and Swi5 = 1 and Sic1 = 1 and Clb5 <= 1 and Clb2 <= 2 or Cln3 = 0 and Bck2 = 1 and Cln2 = 1 and Swi5 = 1 and Sic1 = 1 and Clb5 <= 1 and Clb2 = 3 and Net1 = 0 and Cdc14 >= 1 or Cln3 = 0 and Bck2 = 1 and Cln2 = 1 and Swi5 = 1 and Sic1 = 1 and Clb5 <= 1 and Clb2 = 3 and Net1 = 1 and Cdc14 >= 2 or Cln3 = 0 and Bck2 = 1 and Cln2 = 1 and Swi5 = 1 and Sic1 = 1 and Clb5 = 2 and Clb2 <= 1 or Cln3 = 0 and Bck2 = 1 and Cln2 = 1 and Swi5 = 1 and Sic1 = 1 and Clb5 = 2 and Clb2 >= 2 and Net1 = 0 and Cdc14 >= 1 or Cln3 = 0 and Bck2 = 1 and Cln2 = 1 and Swi5 = 1 and Sic1 = 1 and Clb5 = 2 and Clb2 >= 2 and Net1 = 1 and Cdc14 >= 2 or Cln3 = 0 and Bck2 = 1 and Cln2 = 1 and Swi5 = 1 and Sic1 = 1 and Clb5 = 3 and Net1 = 0 and Cdc14 >= 1 or Cln3 = 0 and Bck2 = 1 and Cln2 = 1 and Swi5 = 1 and Sic1 = 1 and Clb5 = 3 and Net1 = 1 and Cdc14 >= 2 or Cln3 = 0 and Bck2 = 2 and Cln2 = 0 and Swi5 = 0 and Sic1 = 0 and Cdc6 = 0 and Clb5 <= 1 and Clb2 <= 1 or Cln3 = 0 and Bck2 = 2 and Cln2 = 0 and Swi5 = 0 and Sic1 = 0 and Cdc6 = 0 and Clb5 <= 1 and Clb2 >= 2 and Net1 <= 1 and Cdc14 = 3 or Cln3 = 0 and Bck2 = 2 and Cln2 = 0 and Swi5 = 0 and Sic1 = 0 and Cdc6 = 0 and Clb5 >= 2 and Net1 <= 1 and Cdc14 = 3 or Cln3 = 0 and Bck2 = 2 and Cln2 = 0 and Swi5 = 0 and Sic1 = 0 and Cdc6 = 1 and Clb5 <= 1 and Clb2 <= 1 or Cln3 = 0 and Bck2 = 2 and Cln2 = 0 and Swi5 = 0 and Sic1 = 0 and Cdc6 = 1 and Clb5 <= 1 and Clb2 >= 2 and Net1 = 0 and Cdc14 >= 1 or Cln3 = 0 and Bck2 = 2 and Cln2 = 0 and Swi5 = 0 and Sic1 = 0 and Cdc6 = 1 and Clb5 <= 1 and Clb2 >= 2 and Net1 = 1 and Cdc14 >= 2 or Cln3 = 0 and Bck2 = 2 and Cln2 = 0 and Swi5 = 0 and Sic1 = 0 and Cdc6 = 1 and Clb5 >= 2 and Net1 <= 1 and Cdc14 = 3 or Cln3 = 0 and Bck2 = 2 and Cln2 = 0 and Swi5 = 0 and Sic1 = 1 and Clb5 <= 1 and Clb2 <= 1 or Cln3 = 0 and Bck2 = 2 and Cln2 = 0 and Swi5 = 0 and Sic1 = 1 and Clb5 <= 1 and Clb2 >= 2 and Net1 = 0 and Cdc14 >= 1 or Cln3 = 0 and Bck2 = 2 and Cln2 = 0 and Swi5 = 0 and Sic1 = 1 and Clb5 <= 1 and Clb2 >= 2 and Net1 = 1 and Cdc14 >= 2 or Cln3 = 0 and Bck2 = 2 and Cln2 = 0 and Swi5 = 0 and Sic1 = 1 and Clb5 >= 2 and Net1 = 0 and Cdc14 >= 1 or Cln3 = 0 and Bck2 = 2 and Cln2 = 0 and Swi5 = 0 and Sic1 = 1 and Clb5 >= 2 and Net1 = 1 and Cdc14 >= 2 or Cln3 = 0 and Bck2 = 2 and Cln2 = 0 and Swi5 = 1 and Sic1 = 0 and Cdc6 = 0 and Clb5 <= 1 and Clb2 <= 2 or Cln3 = 0 and Bck2 = 2 and Cln2 = 0 and Swi5 = 1 and Sic1 = 0 and Cdc6 = 0 and Clb5 <= 1 and Clb2 = 3 and Net1 = 0 and Cdc14 >= 1 or Cln3 = 0 and Bck2 = 2 and Cln2 = 0 and Swi5 = 1 and Sic1 = 0 and Cdc6 = 0 and Clb5 <= 1 and Clb2 = 3 and Net1 = 1 and Cdc14 >= 2 or Cln3 = 0 and Bck2 = 2 and Cln2 = 0 and Swi5 = 1 and Sic1 = 0 and Cdc6 = 0 and Clb5 >= 2 and Clb2 <= 2 or Cln3 = 0 and Bck2 = 2 and Cln2 = 0 and Swi5 = 1 and Sic1 = 0 and Cdc6 = 0 and Clb5 >= 2 and Clb2 = 3 and Net1 <= 1 and Cdc14 = 3 or Cln3 = 0 and Bck2 = 2 and Cln2 = 0 and Swi5 = 1 and Sic1 = 0 and Cdc6 = 1 and Clb5 <= 2 or Cln3 = 0 and Bck2 = 2 and Cln2 = 0 and Swi5 = 1 and Sic1 = 0 and Cdc6 = 1 and Clb5 = 3 and Clb2 <= 2 or Cln3 = 0 and Bck2 = 2 and Cln2 = 0 and Swi5 = 1 and Sic1 = 0 and Cdc6 = 1 and Clb5 = 3 and Clb2 = 3 and Net1 = 0 and Cdc14 >= 1 or Cln3 = 0 and Bck2 = 2 and Cln2 = 0 and Swi5 = 1 and Sic1 = 0 and Cdc6 = 1 and Clb5 = 3 and Clb2 = 3 and Net1 = 1 and Cdc14 >= 2 or Cln3 = 0 and Bck2 = 2 and Cln2 = 0 and Swi5 = 1 and Sic1 = 1 and Clb5 <= 2 or Cln3 = 0 and Bck2 = 2 and Cln2 = 0 and Swi5 = 1 and Sic1 = 1 and Clb5 = 3 and Clb2 <= 2 or Cln3 = 0 and Bck2 = 2 and Cln2 = 0 and Swi5 = 1 and Sic1 = 1 and Clb5 = 3 and Clb2 = 3 and Net1 = 0 and Cdc14 >= 1 or Cln3 = 0 and Bck2 = 2 and Cln2 = 0 and Swi5 = 1 and Sic1 = 1 and Clb5 = 3 and Clb2 = 3 and Net1 = 1 and Cdc14 >= 2 or Cln3 = 0 and Bck2 = 2 and Cln2 = 1 and Swi5 = 0 and Net1 <= 1 and Cdc14 = 3 or Cln3 = 0 and Bck2 = 2 and Cln2 = 1 and Swi5 = 1 and Sic1 = 0 and Cdc6 = 0 and Clb5 <= 1 and Clb2 <= 1 or Cln3 = 0 and Bck2 = 2 and Cln2 = 1 and Swi5 = 1 and Sic1 = 0 and Cdc6 = 0 and Clb5 <= 1 and Clb2 = 2 and Net1 = 0 and Cdc14 >= 1 or Cln3 = 0 and Bck2 = 2 and Cln2 = 1 and Swi5 = 1 and Sic1 = 0 and Cdc6 = 0 and Clb5 <= 1 and Clb2 = 2 and Net1 = 1 and Cdc14 >= 2 or Cln3 = 0 and Bck2 = 2 and Cln2 = 1 and Swi5 = 1 and Sic1 = 0 and Cdc6 = 0 and Clb5 <= 1 and Clb2 = 3 and Net1 <= 1 and Cdc14 = 3 or Cln3 = 0 and Bck2 = 2 and Cln2 = 1 and Swi5 = 1 and Sic1 = 0 and Cdc6 = 0 and Clb5 >= 2 and Clb2 <= 2 and Net1 = 0 and Cdc14 >= 1 or Cln3 = 0 and Bck2 = 2 and Cln2 = 1 and Swi5 = 1 and Sic1 = 0 and Cdc6 = 0 and Clb5 >= 2 and Clb2 <= 2 and Net1 = 1 and Cdc14 >= 2 or Cln3 = 0 and Bck2 = 2 and Cln2 = 1 and Swi5 = 1 and Sic1 = 0 and Cdc6 = 0 and Clb5 >= 2 and Clb2 = 3 and Net1 <= 1 and Cdc14 = 3 or Cln3 = 0 and Bck2 = 2 and Cln2 = 1 and Swi5 = 1 and Sic1 = 0 and Cdc6 = 1 and Clb5 <= 1 and Clb2 <= 2 or Cln3 = 0 and Bck2 = 2 and Cln2 = 1 and Swi5 = 1 and Sic1 = 0 and Cdc6 = 1 and Clb5 <= 1 and Clb2 = 3 and Net1 = 0 and Cdc14 >= 1 or Cln3 = 0 and Bck2 = 2 and Cln2 = 1 and Swi5 = 1 and Sic1 = 0 and Cdc6 = 1 and Clb5 <= 1 and Clb2 = 3 and Net1 = 1 and Cdc14 >= 2 or Cln3 = 0 and Bck2 = 2 and Cln2 = 1 and Swi5 = 1 and Sic1 = 0 and Cdc6 = 1 and Clb5 >= 2 and Net1 = 0 and Cdc14 >= 1 or Cln3 = 0 and Bck2 = 2 and Cln2 = 1 and Swi5 = 1 and Sic1 = 0 and Cdc6 = 1 and Clb5 >= 2 and Net1 = 1 and Cdc14 >= 2 or Cln3 = 0 and Bck2 = 2 and Cln2 = 1 and Swi5 = 1 and Sic1 = 1 and Clb5 <= 1 and Clb2 <= 2 or Cln3 = 0 and Bck2 = 2 and Cln2 = 1 and Swi5 = 1 and Sic1 = 1 and Clb5 <= 1 and Clb2 = 3 and Net1 = 0 and Cdc14 >= 1 or Cln3 = 0 and Bck2 = 2 and Cln2 = 1 and Swi5 = 1 and Sic1 = 1 and Clb5 <= 1 and Clb2 = 3 and Net1 = 1 and Cdc14 >= 2 or Cln3 = 0 and Bck2 = 2 and Cln2 = 1 and Swi5 = 1 and Sic1 = 1 and Clb5 = 2 and Clb2 <= 1 or Cln3 = 0 and Bck2 = 2 and Cln2 = 1 and Swi5 = 1 and Sic1 = 1 and Clb5 = 2 and Clb2 >= 2 and Net1 = 0 and Cdc14 >= 1 or Cln3 = 0 and Bck2 = 2 and Cln2 = 1 and Swi5 = 1 and Sic1 = 1 and Clb5 = 2 and Clb2 >= 2 and Net1 = 1 and Cdc14 >= 2 or Cln3 = 0 and Bck2 = 2 and Cln2 = 1 and Swi5 = 1 and Sic1 = 1 and Clb5 = 3 and Net1 = 0 and Cdc14 >= 1 or Cln3 = 0 and Bck2 = 2 and Cln2 = 1 and Swi5 = 1 and Sic1 = 1 and Clb5 = 3 and Net1 = 1 and Cdc14 >= 2 or Cln3 = 1 and Bck2 = 0 and Cln2 = 0 and Swi5 = 0 and Sic1 = 0 and Cdc6 = 0 and Clb5 <= 1 and Clb2 <= 1 or Cln3 = 1 and Bck2 = 0 and Cln2 = 0 and Swi5 = 0 and Sic1 = 0 and Cdc6 = 0 and Clb5 <= 1 and Clb2 >= 2 and Net1 <= 1 and Cdc14 = 3 or Cln3 = 1 and Bck2 = 0 and Cln2 = 0 and Swi5 = 0 and Sic1 = 0 and Cdc6 = 0 and Clb5 >= 2 and Net1 <= 1 and Cdc14 = 3 or Cln3 = 1 and Bck2 = 0 and Cln2 = 0 and Swi5 = 0 and Sic1 = 0 and Cdc6 = 1 and Clb5 <= 1 and Clb2 <= 1 or Cln3 = 1 and Bck2 = 0 and Cln2 = 0 and Swi5 = 0 and Sic1 = 0 and Cdc6 = 1 and Clb5 <= 1 and Clb2 >= 2 and Net1 = 0 and Cdc14 >= 1 or Cln3 = 1 and Bck2 = 0 and Cln2 = 0 and Swi5 = 0 and Sic1 = 0 and Cdc6 = 1 and Clb5 <= 1 and Clb2 >= 2 and Net1 = 1 and Cdc14 >= 2 or Cln3 = 1 and Bck2 = 0 and Cln2 = 0 and Swi5 = 0 and Sic1 = 0 and Cdc6 = 1 and Clb5 >= 2 and Net1 <= 1 and Cdc14 = 3 or Cln3 = 1 and Bck2 = 0 and Cln2 = 0 and Swi5 = 0 and Sic1 = 1 and Clb5 <= 1 and Clb2 <= 1 or Cln3 = 1 and Bck2 = 0 and Cln2 = 0 and Swi5 = 0 and Sic1 = 1 and Clb5 <= 1 and Clb2 >= 2 and Net1 = 0 and Cdc14 >= 1 or Cln3 = 1 and Bck2 = 0 and Cln2 = 0 and Swi5 = 0 and Sic1 = 1 and Clb5 <= 1 and Clb2 >= 2 and Net1 = 1 and Cdc14 >= 2 or Cln3 = 1 and Bck2 = 0 and Cln2 = 0 and Swi5 = 0 and Sic1 = 1 and Clb5 >= 2 and Net1 = 0 and Cdc14 >= 1 or Cln3 = 1 and Bck2 = 0 and Cln2 = 0 and Swi5 = 0 and Sic1 = 1 and Clb5 >= 2 and Net1 = 1 and Cdc14 >= 2 or Cln3 = 1 and Bck2 = 0 and Cln2 = 0 and Swi5 = 1 and Sic1 = 0 and Cdc6 = 0 and Clb5 <= 1 and Clb2 <= 2 or Cln3 = 1 and Bck2 = 0 and Cln2 = 0 and Swi5 = 1 and Sic1 = 0 and Cdc6 = 0 and Clb5 <= 1 and Clb2 = 3 and Net1 = 0 and Cdc14 >= 1 or Cln3 = 1 and Bck2 = 0 and Cln2 = 0 and Swi5 = 1 and Sic1 = 0 and Cdc6 = 0 and Clb5 <= 1 and Clb2 = 3 and Net1 = 1 and Cdc14 >= 2 or Cln3 = 1 and Bck2 = 0 and Cln2 = 0 and Swi5 = 1 and Sic1 = 0 and Cdc6 = 0 and Clb5 >= 2 and Clb2 <= 2 or Cln3 = 1 and Bck2 = 0 and Cln2 = 0 and Swi5 = 1 and Sic1 = 0 and Cdc6 = 0 and Clb5 >= 2 and Clb2 = 3 and Net1 <= 1 and Cdc14 = 3 or Cln3 = 1 and Bck2 = 0 and Cln2 = 0 and Swi5 = 1 and Sic1 = 0 and Cdc6 = 1 and Clb5 <= 2 or Cln3 = 1 and Bck2 = 0 and Cln2 = 0 and Swi5 = 1 and Sic1 = 0 and Cdc6 = 1 and Clb5 = 3 and Clb2 <= 2 or Cln3 = 1 and Bck2 = 0 and Cln2 = 0 and Swi5 = 1 and Sic1 = 0 and Cdc6 = 1 and Clb5 = 3 and Clb2 = 3 and Net1 = 0 and Cdc14 >= 1 or Cln3 = 1 and Bck2 = 0 and Cln2 = 0 and Swi5 = 1 and Sic1 = 0 and Cdc6 = 1 and Clb5 = 3 and Clb2 = 3 and Net1 = 1 and Cdc14 >= 2 or Cln3 = 1 and Bck2 = 0 and Cln2 = 0 and Swi5 = 1 and Sic1 = 1 and Clb5 <= 2 or Cln3 = 1 and Bck2 = 0 and Cln2 = 0 and Swi5 = 1 and Sic1 = 1 and Clb5 = 3 and Clb2 <= 2 or Cln3 = 1 and Bck2 = 0 and Cln2 = 0 and Swi5 = 1 and Sic1 = 1 and Clb5 = 3 and Clb2 = 3 and Net1 = 0 and Cdc14 >= 1 or Cln3 = 1 and Bck2 = 0 and Cln2 = 0 and Swi5 = 1 and Sic1 = 1 and Clb5 = 3 and Clb2 = 3 and Net1 = 1 and Cdc14 >= 2 or Cln3 = 1 and Bck2 = 0 and Cln2 = 1 and Swi5 = 0 and Net1 <= 1 and Cdc14 = 3 or Cln3 = 1 and Bck2 = 0 and Cln2 = 1 and Swi5 = 1 and Sic1 = 0 and Cdc6 = 0 and Clb5 <= 1 and Clb2 <= 1 or Cln3 = 1 and Bck2 = 0 and Cln2 = 1 and Swi5 = 1 and Sic1 = 0 and Cdc6 = 0 and Clb5 <= 1 and Clb2 = 2 and Net1 = 0 and Cdc14 >= 1 or Cln3 = 1 and Bck2 = 0 and Cln2 = 1 and Swi5 = 1 and Sic1 = 0 and Cdc6 = 0 and Clb5 <= 1 and Clb2 = 2 and Net1 = 1 and Cdc14 >= 2 or Cln3 = 1 and Bck2 = 0 and Cln2 = 1 and Swi5 = 1 and Sic1 = 0 and Cdc6 = 0 and Clb5 <= 1 and Clb2 = 3 and Net1 <= 1 and Cdc14 = 3 or Cln3 = 1 and Bck2 = 0 and Cln2 = 1 and Swi5 = 1 and Sic1 = 0 and Cdc6 = 0 and Clb5 >= 2 and Clb2 <= 2 and Net1 = 0 and Cdc14 >= 1 or Cln3 = 1 and Bck2 = 0 and Cln2 = 1 and Swi5 = 1 and Sic1 = 0 and Cdc6 = 0 and Clb5 >= 2 and Clb2 <= 2 and Net1 = 1 and Cdc14 >= 2 or Cln3 = 1 and Bck2 = 0 and Cln2 = 1 and Swi5 = 1 and Sic1 = 0 and Cdc6 = 0 and Clb5 >= 2 and Clb2 = 3 and Net1 <= 1 and Cdc14 = 3 or Cln3 = 1 and Bck2 = 0 and Cln2 = 1 and Swi5 = 1 and Sic1 = 0 and Cdc6 = 1 and Clb5 <= 1 and Clb2 <= 2 or Cln3 = 1 and Bck2 = 0 and Cln2 = 1 and Swi5 = 1 and Sic1 = 0 and Cdc6 = 1 and Clb5 <= 1 and Clb2 = 3 and Net1 = 0 and Cdc14 >= 1 or Cln3 = 1 and Bck2 = 0 and Cln2 = 1 and Swi5 = 1 and Sic1 = 0 and Cdc6 = 1 and Clb5 <= 1 and Clb2 = 3 and Net1 = 1 and Cdc14 >= 2 or Cln3 = 1 and Bck2 = 0 and Cln2 = 1 and Swi5 = 1 and Sic1 = 0 and Cdc6 = 1 and Clb5 >= 2 and Net1 = 0 and Cdc14 >= 1 or Cln3 = 1 and Bck2 = 0 and Cln2 = 1 and Swi5 = 1 and Sic1 = 0 and Cdc6 = 1 and Clb5 >= 2 and Net1 = 1 and Cdc14 >= 2 or Cln3 = 1 and Bck2 = 0 and Cln2 = 1 and Swi5 = 1 and Sic1 = 1 and Clb5 <= 1 and Clb2 <= 2 or Cln3 = 1 and Bck2 = 0 and Cln2 = 1 and Swi5 = 1 and Sic1 = 1 and Clb5 <= 1 and Clb2 = 3 and Net1 = 0 and Cdc14 >= 1 or Cln3 = 1 and Bck2 = 0 and Cln2 = 1 and Swi5 = 1 and Sic1 = 1 and Clb5 <= 1 and Clb2 = 3 and Net1 = 1 and Cdc14 >= 2 or Cln3 = 1 and Bck2 = 0 and Cln2 = 1 and Swi5 = 1 and Sic1 = 1 and Clb5 = 2 and Clb2 <= 1 or Cln3 = 1 and Bck2 = 0 and Cln2 = 1 and Swi5 = 1 and Sic1 = 1 and Clb5 = 2 and Clb2 >= 2 and Net1 = 0 and Cdc14 >= 1 or Cln3 = 1 and Bck2 = 0 and Cln2 = 1 and Swi5 = 1 and Sic1 = 1 and Clb5 = 2 and Clb2 >= 2 and Net1 = 1 and Cdc14 >= 2 or Cln3 = 1 and Bck2 = 0 and Cln2 = 1 and Swi5 = 1 and Sic1 = 1 and Clb5 = 3 and Net1 = 0 and Cdc14 >= 1 or Cln3 = 1 and Bck2 = 0 and Cln2 = 1 and Swi5 = 1 and Sic1 = 1 and Clb5 = 3 and Net1 = 1 and Cdc14 >= 2 or Cln3 = 1 and Bck2 >= 1 and Cln2 = 0 and Swi5 = 0 and Sic1 = 0 and Cdc6 = 0 and Clb5 <= 1 and Clb2 <= 1 or Cln3 = 1 and Bck2 >= 1 and Cln2 = 0 and Swi5 = 0 and Sic1 = 0 and Cdc6 = 0 and Clb5 <= 1 and Clb2 >= 2 and Net1 <= 1 and Cdc14 = 3 or Cln3 = 1 and Bck2 >= 1 and Cln2 = 0 and Swi5 = 0 and Sic1 = 0 and Cdc6 = 0 and Clb5 >= 2 and Net1 <= 1 and Cdc14 = 3 or Cln3 = 1 and Bck2 >= 1 and Cln2 = 0 and Swi5 = 0 and Sic1 = 0 and Cdc6 = 1 and Clb5 <= 1 and Clb2 <= 1 or Cln3 = 1 and Bck2 >= 1 and Cln2 = 0 and Swi5 = 0 and Sic1 = 0 and Cdc6 = 1 and Clb5 <= 1 and Clb2 >= 2 and Net1 = 0 and Cdc14 >= 1 or Cln3 = 1 and Bck2 >= 1 and Cln2 = 0 and Swi5 = 0 and S